Mir133b (MGI:MGI:3618720)
Organism: Mus musculus
Type: Gene Ontology causal activity model

Annotated activities:
- Mir133b acts causally upstream of or within positive regulation of gene expression [genetic interaction: PMID 22000014]
- Mir133b acts causally upstream of or within response to bacterium [expression pattern: PMID 24205035]
- Mir133b acts causally upstream of or within response to oxygen levels [direct assay: PMID 19188439]
- Mir133b acts causally upstream of or within negative regulation of neuron maturation [direct assay: PMID 17656374]
Other statements:
- Mir133b (located in axon) [direct assay: PMID 17656374]